MNXR174893: ATP phosphohydrolase (polar-amino-acid-importing)

Reaction: L-hydroxyarginine [side 1] + H(+) [side 1] + ADP [side 1] + phosphate [side 1] = L-hydroxyarginine [side 2] + ATP [side 1] + H2O [side 1]
Mass and charge balanced. Transport between compartments.
Compounds:
- L-hydroxyarginine (MNXM1371097; seedM:cpd23915), C6H14N4O3, charge 0, SMILES NC(N=O)NCCC[C@H]([NH3+])C(=O)[O-]
- H(+) (MNXM1; mnx:PROTON), H, charge 1, SMILES [H+]
- ADP (MNXM40333; chebi:456216), C10H12N5O10P2, charge -3, SMILES NC1=NC=NC2=C1N=CN2[C@@H]1O[C@H](COP(=O)([O-])OP(=O)([O-])[O-])[C@@H](O)[C@H]1O
- phosphate (MNXM9; chebi:43474), HO4P, charge -2, SMILES [H]OP(=O)([O-])[O-]
- ATP (MNXM3; chebi:30616), C10H12N5O13P3, charge -4, SMILES NC1=NC=NC2=C1N=CN2[C@@H]1O[C@H](COP(=O)([O-])OP(=O)([O-])OP(=O)([O-])[O-])[C@@H](O)[C@H]1O
- H2O (WATER; mnx:WATER), H2O, charge 0, SMILES [H]O[H]
EC numbers: 3.6.3.21 (Transferred entry: 7.4.2.1)

The same reaction in each source database:
- ModelSEED rxn18577 (ATP phosphohydrolase (polar-amino-acid-importing); 3.6.3.21-RXN.ce.metaexp.CPD-13518_CPD-13518; histidine permease; polar-amino-acid-transporting ATPase): H2O [inside] + ATP [inside] + L-hydroxyarginine [outside] = ADP [inside] + Phosphate [inside] + H+ [inside] + L-hydroxyarginine [inside]
